Allantoin degradation
Source: PANTHER, through Pathway Commons. Organism: Homo sapiens.
Genes (1): ALLC
Small molecules (10): 2-hydroxy-3-oxopropanoic acid; 3-phosphoglyceric acid; allantoate; allantoin; ammonia; glycerate; glyoxylic acid; oxaluric acid; urea; ureidoglycolic acid
The pairs below are inferred automatically from reactions and complexes. Any citations are for those, not for the pair itself.

Relations between its molecules:
allantoate is consumed under control of ALLC.
allantoin is used to produce allantoate [PMID 8248161, 11342423].
glyoxylic acid is used to produce 2-hydroxy-3-oxopropanoic acid.
2-hydroxy-3-oxopropanoic acid is used to produce glycerate.
allantoate is used to produce urea, ureidoglycolic acid.
glycerate is used to produce 3-phosphoglyceric acid.
ureidoglycolic acid is used to produce ammonia, glyoxylic acid, oxaluric acid.
ALLC controls production of urea, ureidoglycolic acid.